Target: ZNF224
Organism: Homo sapiens
Identifier: Q9NZL3
Protein name: Zinc finger protein 224

Regulation collected from pathway and interaction resources:
1. MYC (Myc proto-oncogene protein) inhibits ZNF224 [SPIKE; PMID 17093053]
2. Signalling regulators without a cited paper, each inhibits ZNF224: WT1 [Wang]
3. Transcription factors without a cited paper, each regulates transcription of ZNF224: STAT1 [HOCOMOCO, KEGG, DoRothEA confidence C]

Intercellular roles and location: intracellular